L21_leader regulon
Lactobacillus sakei subsp. sakei 23K, RegPrecise 3

Biological process: Ribosome biogenesis
Regulator family: RF00559
Regulog: L21_leader - Lactobacillaceae
Regulator type: RNA regulatory element
Size: 3 genes in 1 operons
Method: comparative genomics reconstruction; positions are relative to the first gene's start codon

Regulated operons:
Operon rplU-ysxB-rpmA
  Element: CACAGCTGCAACCGC... at -88 (score 62.6)
  rplU (LSA0670): LSU ribosomal protein L21p
  ysxB (LSA0671): FIG139598: Potential ribosomal protein
  rpmA (LSA0672): LSU ribosomal protein L27p
